ID4: innate immunity interactions
Curated in InnateDB. Organism: Homo sapiens.

- LYL1 interacts with ID4 (transcriptional regulation; ID4 dna). chromatin immunoprecipitation assay, lymphocyte, chronic myeloid leukemia cell line, PMID 18160048
- PLCG1 interacts with ID4 (physical association). peptide array, PMID 17474147